Organism: Homo sapiens
Category: Drug Action

## Summary
Ciprofibrate is a lipid-lowering fibrate used in the management of hyperlipidaemia. Ciprofibrate acts in the nucleus where is activates the peroxisome proliferator-activated receptor alpha (PPARα). PPARα binds to the retinoic acid receptor alpha (RXRα). This PPARα-RXRα complex regulate gene transcription/translation of proteins and enzymes involved lipolysis, fatty acid transport and biosynthesis, vLDL and HDL synthesis. Fatty acid biosynthesis is decreased due to the decrease expression of the enzyme acetyl-coA carboxylase. This enzyme is involved in one of the first steps in fatty acid synthesis by converting acetyl-coA to malonyl coA. Fatty acid uptake from the plasma into the liver is increased. This is because there is an upregulation of the fatty acid transporter. This decreases the amount of circulating fatty acids. Fatty acid metabolism is also increased due to upregulation of acyl coA synthase, an enzyme involved in fatty acid oxidation. These 3 alterations ultimately decrease fatty acids in the body, making less fatty acids available for triglyceride synthesis. Ciprofibrate also increases HDL synthesis by upregulating apolipoprotein A1 (APOA1) and apolipoproteins A2 (APOA2), which forms part of HDL. HDL is considered good cholesterol. VLDL and LDL are considered bad cholesterol. These levels are decreased due to downregulation of APOB which forms part of triglyceride-rich vLDL and LDL. Finally, triglyceride levels are decreased by 30%-60% via upregulation of lipoprotein lipase (LPL). LPL hydrolyses triglyceride, thus breaking it down. Other proteins that affect LPL are also altered. For instance, APOA5 activates LPL and it’s expression is increased with ciprofibrate. APOC3 inhibits lipolysis by inhibiting LPL, therefore, ciprofibrate decreases the expression of APOC3. Overall, ciprofibrate lowers LDL-C, total-C, triglycerides, and Apo B, while increasing HDL-C.

## Proteins
Retinoic acid receptor RXR-alpha (RXRA, P19793); Apolipoprotein A-V (APOA5, Q6Q788); Lipoprotein lipase (LPL, P06858); Peroxisome proliferator-activated receptor alpha (PPARA, Q07869); Acyl-coenzyme A synthetase ACSM2A, mitochondrial (ACSM2A, Q08AH3); Long-chain fatty acid transport protein 1 (SLC27A1, Q6PCB7); Acetyl-CoA carboxylase 1 (ACACA, Q13085); Apolipoprotein A-I (APOA1, P02647); Apolipoprotein B-100 (APOB, P04114); Transporter; Transport protein; Acetyl-CoA carboxylase

## Genes in the diagram
APOC3, APOA2

## Compounds and other labels in the diagram
Biotin; Coenzyme A; diacylglycerol; Fatty acid; Fatty Acids; Magnesium; Manganese; Triglyceride; Water

## References
PMID 32644645, PMID 31613536, PMID 9808609

Pathway: Ciprofibrate Action Pathway (New) (PW126836)